Organism: Mus musculus

Receptors in cell-cell communication lists:
Itga10+Itgb1: listed by Baccin 2020; ecm ligand; curators' verdict: correct; PMID 16988024
Itga2b+Itgb1: listed by Baccin 2020; ecm ligand; curators' verdict: correct; PMID 16988024

Ligand: Lam